Organism: Pseudomonas aeruginosa PAO1
Location: Cytoplasmic Membrane

Gene Ontology
Component: membrane

Protein: conserved hypothetical protein (PA3275); also called ynfA